Pathway: polypeptide chain elongation
Organism: Escherichia coli (strain K12 / MC4100 / BW2952)

Class: Protein biosynthesis

Member: Elongation factor P, gene efp (BWG_3860), UniProt C5A1D9
  Location: Cytoplasm
  Function: Involved in peptide bond synthesis. Alleviates ribosome stalling that occurs when 3 or more consecutive Pro residues or the sequence PPG is present in a protein, possibly by augmenting the peptidyl transferase activity of the ribosome. Modification of Lys-34 is required for alleviation.
  Evidence for the pathway: by sequence model
